EC 2.6.1.5: tyrosine transaminase (BRENDA) (part 1 of 3)
Reaction: L-tyrosine + 2-oxoglutarate = 4-hydroxyphenylpyruvate + L-glutamate
Class: Transferases > Transferring nitrogenous groups > Transaminases
Synonyms: aminotransferase, tyrosine, At5g36160, At5g53970, beta-phenylalanine aminotransferase, glutamic phenylpyruvic aminotransferase, glutamic-hydroxyphenylpyruvic transaminase, L-phenylalanine 2-oxoglutarate aminotransferase, L-tyrosine aminotransferase, L-tyrosine-2-oxoglutarate aminotransferase, More, mTAT, phenylalanine aminotransferase, phenylalanine transaminase, phenylalanine-alpha-ketoglutarate transaminase, phenylpyruvate transaminase, phenylpyruvic acid transaminase, Sar2028, TAT, TATase, TATc, TyrAT, tyrosine aminotransferase, tyrosine-2-ketoglutarate aminotransferase, tyrosine-2-oxoglutarate aminotransferase, tyrosine-alpha-ketoglutarate aminotransferase, tyrosine-alpha-ketoglutarate transaminase, VpAT
BRENDA pathways: (S)-reticuline biosynthesis; C4 and CAM-carbon fixation; alanine metabolism; aspartate and asparagine metabolism; cysteine metabolism; glutamate and glutamine metabolism; histidine metabolism; leucine metabolism; phenylalanine metabolism; tryptophan metabolism; tyrosine metabolism
KEGG pathways: Alanine, aspartate and glutamate metabolism; Biosynthesis of secondary metabolites; Carbon fixation in photosynthetic organisms; Cysteine and methionine metabolism; Glucosinolate biosynthesis; Histidine metabolism; Isoquinoline alkaloid biosynthesis; Microbial metabolism in diverse environments; Novobiocin biosynthesis; Phenylalanine metabolism; Phenylalanine, tyrosine and tryptophan biosynthesis; Tropane, piperidine and pyridine alkaloid biosynthesis; Tryptophan metabolism; Tyrosine metabolism; Ubiquinone and other terpenoid-quinone biosynthesis; Valine, leucine and isoleucine biosynthesis; Valine, leucine and isoleucine degradation
MetaCyc pathways: (S)-reticuline biosynthesis I; (S)-reticuline biosynthesis II; 3-(4-hydroxyphenyl)pyruvate biosynthesis; 3-(imidazol-5-yl)lactate salvage; 4-hydroxybenzoate biosynthesis I (eukaryotes); C4 photosynthetic carbon assimilation cycle, NAD-ME type; C4 photosynthetic carbon assimilation cycle, PEPCK type; L-alanine biosynthesis II; L-alanine degradation II (to D-lactate); L-alanine degradation III; L-alanine degradation V (oxidative Stickland reaction); L-alanine degradation VI (reductive Stickland reaction); L-asparagine degradation III (mammalian); L-aspartate biosynthesis; L-aspartate degradation I; L-cysteine degradation III; L-dopa degradation I (mammalian); L-glutamate degradation II; L-histidine degradation IV; L-leucine biosynthesis; L-leucine degradation I; L-leucine degradation III; L-leucine degradation IV (reductive Stickland reaction); L-leucine degradation V (oxidative Stickland reaction); L-phenylalanine biosynthesis I; L-phenylalanine biosynthesis III (cytosolic, plants); L-phenylalanine degradation II (anaerobic); L-phenylalanine degradation III; L-phenylalanine degradation IV (mammalian, via side chain); L-phenylalanine degradation VI (reductive Stickland reaction); L-tryptophan degradation IV (via indole-3-lactate); L-tryptophan degradation VIII (to tryptophol); L-tryptophan degradation XIII (reductive Stickland reaction); L-tyrosine biosynthesis I; L-tyrosine degradation I; L-tyrosine degradation II; L-tyrosine degradation III; L-tyrosine degradation IV (to 4-methylphenol); L-tyrosine degradation V (reductive Stickland reaction); TCA cycle VIII (Chlamydia); anaerobic energy metabolism (invertebrates, cytosol); atromentin biosynthesis; indole-3-acetate biosynthesis I; indole-3-acetate biosynthesis II; indole-3-acetate biosynthesis VI (bacteria); indolmycin biosynthesis; malate/L-aspartate shuttle pathway; odd iso-branched-chain fatty acid biosynthesis; rosmarinic acid biosynthesis I; rosmarinic acid biosynthesis II; tropane alkaloids biosynthesis

Protein in Rattus norvegicus: studied in [Gohda 1980, Miller 1971, Hargrove 1980, Lee 1979, Hargrove 1981, Donner 1978, Belarbi 1977, Roewekamp 1977, Johnson 1973, Miller 1972, Jacoby 1964, Dietrich 1991, Presch 1997, Nimi 1998, Pickering 1998, Donohue 1998, Dundjerski 2006, Hazra 2007, Panin 2008, Ebara 2008]; 4 enzyme forms from kidney, heart and brain [Iwasaki 1973]; 4 forms, one of them is probably identical to mitochondrial L-aspartate aminotransferase EC 2.6.1.1 [Ohisalo 1976]; induction of enzyme by dexamethasone [Johansson 2005]; Tat (P04694) [Sobrado 2003, Nandi 2016]
Substrates and products in Rattus norvegicus: L-tyrosine + 2-oxoglutarate -> 4-hydroxyphenylpyruvate + L-glutamate [Gohda 1980, Hargrove 1980, Lee 1979, Hargrove 1981, Donner 1978, Iwasaki 1973, Belarbi 1977, Roewekamp 1977, Johnson 1973, Miller 1972, Dietrich 1991, Ohisalo 1976, Presch 1997, Nimi 1998, Pickering 1998, Donohue 1998, Sobrado 2003, Dundjerski 2006, Panin 2008, Ebara 2008]; (4-chlorophenyl)alanine + 2-oxoglutarate -> 3-(3-chlorophenyl)-2-oxopropanoate + L-glutamate (17% of the activity with L-tyrosine) [Miller 1971]; 3,4-dihydroxyphenylalanine + 2-oxoglutarate -> 3-(3,4-dihydroxyphenyl)-2-oxopropanoate + L-glutamate (85% of the activity than with L-tyrosine) [Miller 1971]; 3-iodotyrosine + 2-oxoglutarate -> 3-(4-hydroxy-3-iodophenyl)-2-oxopropanoate + L-glutamate (84% of the activity than with L-tyrosine) [Miller 1971]; 3-methoxytyrosine + 2-oxoglutarate -> 3-(3-methoxy-4-hydroxyphenyl)-2-oxopropanoate + L-glutamate (22% of the activity with L-tyrosine) [Miller 1971]; 4-hydroxyphenylpyruvate + L-aspartate <=> L-tyrosine + oxaloacetate (35% of the activity with L-glutamate) [Miller 1971]; L-asparagine + 2-oxoglutarate -> 2-oxosuccinamate + L-glutamate (15% of the activity with L-tyrosine) [Miller 1971]; L-aspartate + 2-oxoglutarate -> oxaloacetate + L-glutamate (higher activity than with L-tyrosine) [Miller 1971]; L-cysteine + 2-oxoglutarate -> 3-mercapto-2-oxopropanoate + L-glutamate (higher activity than with L-tyrosine) [Miller 1971]; L-ethionine + 2-oxoglutarate -> 4-ethylsulfanyl-2-oxobutanoate + L-glutamate (17% of the activity than with L-tyrosine) [Miller 1971]; L-methionine + 2-oxoglutarate -> 4-methylsulfanyl-2-oxobutanoate + L-glutamate (20% of the activity than with L-tyrosine) [Miller 1971]; L-phenylalanine + 2-oxoglutarate -> phenylpyruvate + L-glutamate (higher rate than with L-tyrosine) [Miller 1971]; L-tyrosine + 2-oxoglutarate <=> 4-hydroxyphenylpyruvate + L-glutamate [Miller 1971]; L-tyrosine + oxaloacetate <=> 4-hydroxyphenylpyruvate + L-aspartate [Miller 1971]; tryptophan + 2-oxoglutarate -> 3-indole-2-oxopropanoate + L-glutamate (62% of the activity than with L-tyrosine) [Miller 1971]; L-phenylalanine + 2-oxoglutarate -> phenylpyruvate + L-glutamate [Iwasaki 1973, Dietrich 1991]; tryptophan + 2-oxoglutarate -> 3-indole-2-oxopropanoate + L-glutamate [Iwasaki 1973, Jacoby 1964, Dietrich 1991]; (2-aminophenyl)alanine + 2-oxoglutarate -> 3-(4-aminophenyl)-2-oxopropanoate + L-glutamate (10% of the activity that with L-tyrosine) [Jacoby 1964]
Substrates and products in Rattus norvegicus: (3-fluorophenyl)alanine + 2-oxoglutarate -> 3-(3-fluorophenyl)-2-oxopropanoate + L-glutamate (4% of the activity that with L-tyrosine) [Jacoby 1964]; (4-fluorophenyl)alanine + 2-oxoglutarate -> 3-(4-fluorophenyl)-2-oxopropanoate + L-glutamate (7.9% of the activity that with L-tyrosine) [Jacoby 1964]; 3,4-dihydroxyphenylalanine + 2-oxoglutarate -> 3-(3,4-dihydroxyphenyl)-2-oxopropanoate + L-glutamate [Jacoby 1964]; 3-aminotyrosine + 2-oxoglutarate -> 3-(3-amino-4-hydroxyphenyl)-2-oxopropanoate + L-glutamate (16% of the activity than with L-tyrosine) [Jacoby 1964]; 3-iodotyrosine + 2-oxoglutarate -> 3-(4-hydroxy-3-iodophenyl)-2-oxopropanoate + L-glutamate (as effective as L-tyrosine) [Jacoby 1964]; L-phenylalanine + 2-oxoglutarate -> phenylpyruvate + L-glutamate (lower activity than with L-tyrosine) [Jacoby 1964]; L-tyrosine + 2-oxoglutarate -> 4-hydroxyphenylpyruvate + L-glutamate (maximal activity with L-tyrosine) [Jacoby 1964]; L-glutamate + 4-hydroxyphenylpyruvate -> 2-oxoglutarate + L-tyrosine [Sobrado 2003]
Cofactors in Rattus norvegicus: pyridoxal 5'-phosphate (two mol coenzyme per mol of enzyme) [Lee 1979]; pyridoxamine 5'-phosphate (can replace pyridoxal 5'-phosphate) [Iwasaki 1973]; pyridoxal 5'-phosphate (dependent) [Dundjerski 2006]; pyridoxal 5'-phosphate [Ebara 2008]
Metals and ions in Rattus norvegicus: Hg2+ (a dose of 1-3 mg/kg increases the basal activity of the enzyme and decreases its induction by dexamethasone) [Dundjerski 2006]
Activators (+) in Rattus norvegicus: dexamethasone [Dundjerski 2006]; dexamethasone dexamethasone (5 mg) induces a significant increase in TAT activity, a further increase in TAT activity is not observed in the hepatocytes from the deficient rats, in contrast to the cells from the controls, when glucagon is added simultaneously with dexamethasone [Ebara 2008]
Inhibitors (-) in Rattus norvegicus: alpha-Methyl-L-aspartate (with L-tyrosine and 2-oxoglutarate or oxaloacetate as substrates) [Miller 1971]; beta-Methyl-L-aspartate (with L-tyrosine and 2-oxoglutarate or oxaloacetate as substrates) [Miller 1971]; D-Aspartate (weak inhibition) [Miller 1971]; L-aspartate (with L-tyrosine and 2-oxoglutarate or oxaloacetate as substrates) [Miller 1971]; L-glutamate [Iwasaki 1973]; (4-hydroxyphenyl)acetic acid (74% inhibition with tyrosine at 3 mM and (4-hydroxyphenyl)acetic acid at 12 mM) [Jacoby 1964]; 3,4-dihydroxyphenylalanine [Jacoby 1964]; 3-(3,4-Dihydroxyphenyl)-2-methylalanine [Jacoby 1964]; 3-methoxydopamine [Jacoby 1964]; 3-Methoxytyrosine [Jacoby 1964]; 5-hydroxyindole acetic acid (55% inhibition with tyrosine at 3 mM and 5-hydroxyindole acetic acid at 12 mM) [Jacoby 1964]; 5-hydroxytryptophan (30% inhibition with tyrosine at 3 mM and 5-hydroxytryptophan at 12 mM) [Jacoby 1964]; alpha-Methyltyrosine [Jacoby 1964]; D-tyrosine (9% inhibition with tyrosine at 3 mM and D-tyrosine at 12 mM) [Jacoby 1964]; dihydroxymandelic acid (65% inhibition with tyrosine at 3 mM and dihydroxymandelic acid at 3 mM) [Jacoby 1964]; dihydroxyphenylacetic acid (88% inhibition with tyrosine at 3 mM and dihydroxyphenylacetic acid at 3 mM) [Jacoby 1964]; dopamine (100% inhibition with tyrosine at 3 mM and dopamine at 12 mM) [Jacoby 1964]; homovanillic acid [Jacoby 1964]; indole-3-acetic acid (42% inhibition with tyrosine at 3 mM and indole-3-acetic acid at 12 mM) [Jacoby 1964]; indole-3-butyric acid (71% inhibition with tyrosine at 3 mM and indole-3-butyric acid at 12 mM) [Jacoby 1964]; Indole-3-propionic acid (48% inhibition with tyrosine at 3 mM and indole-3-propionic acid at 12 mM) [Jacoby 1964]; norepinephrine (competitive inhibition) [Jacoby 1964]; normetanephrine [Jacoby 1964]; phenylacetic acid (30% inhibition with tyrosine at 3 mM and phenylacetic acid at 12 mM) [Jacoby 1964]; Phenylethylamine (80% inhibition with tyrosine at 3 mM and phenylethylamine at 12 mM) [Jacoby 1964]; serotonin (37% inhibition with tyrosine at 3 mM and serotonin at 12 mM) [Jacoby 1964]; tyramine (13% inhibition with tyrosine at 3 mM and tyramine at 12 mM) [Jacoby 1964]; vanillylmandelic acid (51% inhibition with tyrosine at 3 mM and vanillylmandelic acid at 3 mM) [Jacoby 1964]; Canaline [Dietrich 1991]; 4-methylsulfonyl-2,5,6,2',4',5'-hexachlorobiphenyl (significant reduction of dexamethasone-induced activity, 50% inhibition at 0.0008 mM) [Johansson 2005]; 4-methylsulfonyl-2,5,6,2',4'-pentachlorobiphenyl (significant reduction of dexamethasone-induced activity, 50% inhibition at 0.0007 mM) [Johansson 2005]
Inhibitors (-) in Rattus norvegicus: ketoconazole (significant reduction of dexamethasone-induced activity, 50% inhibition at 0.0011 mM) [Johansson 2005]; tolylfluanid (significant reduction of dexamethasone-induced activity, 50% inhibition at 0.0014 mM) [Johansson 2005]; Dextran sulfate (dextran sulfate inhibits TAT activity but conditioned macrophage medium reliably increases enzyme activity in hepatocytes) [Panin 2008]
Ki in Rattus norvegicus: 20.3 mM for L-glutamate (pH 7.6, 37°C, isozyme I from kidney, L-tyrosine as substrate) [Iwasaki 1973]; 26.8 mM for L-glutamate (pH 7.6, 37°C, isozyme IV from liver, L-tyrosine as substrate) [Iwasaki 1973]; 27.4 mM for L-glutamate (pH 7.6, 37°C, isozyme III from liver, L-tyrosine as substrate) [Iwasaki 1973]; 31.3 mM for L-glutamate (pH 7.6, 37°C, isozyme II from liver, L-tyrosine as substrate) [Iwasaki 1973]
KM in Rattus norvegicus: 0.9 mM for 2-oxoglutarate (pH 7.6, 37°C, enzyme form I) [Iwasaki 1973]; 1 mM for 2-oxoglutarate (pH 7.6, 37°C, enzyme form III) [Iwasaki 1973]; 1.1 mM for 2-oxoglutarate (pH 7.6, 37°C, enzyme form II) [Iwasaki 1973]; 1.2 mM for 2-oxoglutarate (pH 7.6, 37°C, enzyme form IV) [Iwasaki 1973]; 1.4 mM for L-tyrosine (pH 7.6, 37°C, enzyme form II) [Iwasaki 1973]; 15 mM for L-tyrosine (pH 7.9, 37°C) [Jacoby 1964]; 26 mM for 3,4-dihydroxyphenylalanine (pH 7.9, 37°C) [Jacoby 1964]; 30 mM for tryptophan (pH 7.9, 37°C) [Jacoby 1964]; 80 mM for phenylalanine (pH 7.9, 37°C) [Jacoby 1964]; 0.7 mM for 2-oxoglutarate (pH 7.2, 37°C) [Dietrich 1991]; 3.4 mM for L-tyrosine (pH 7.2, 37°C) [Dietrich 1991]; 60 mM for tryptophan (pH 7.2, 37°C) [Dietrich 1991]; 0.35 mM for 2-oxoglutarate (mutant R315K, pH 7.5, 37°C) [Sobrado 2003]; 0.4 mM for 2-oxoglutarate (wild-type, pH 7.5, 37°C) [Sobrado 2003]; 1.2 mM for p-hydroxyphenylpyruvate (wild-type, pH 7.5, 37°C) [Sobrado 2003]; 1.2 mM for p-hydroxyphenylpyruvate (mutant R315K, pH 7.5, 37°C) [Sobrado 2003]; 1.3 mM for p-hydroxyphenylpyruvate (mutant N54S, pH 7.5, 37°C) [Sobrado 2003]; 1.9 mM for L-glutamate (mutant R315K, pH 7.5, 37°C) [Sobrado 2003]; 2.1 mM for L-tyrosine (wild-type, pH 7.5, 37°C) [Sobrado 2003]; 2.2 mM for L-glutamate (wild-type, pH 7.5, 37°C) [Sobrado 2003]; 2.3 mM for L-tyrosine (mutant R315K, pH 7.5, 37°C) [Sobrado 2003]; 3.5 mM for 2-oxoglutarate (mutant N54S, pH 7.5, 37°C) [Sobrado 2003]; 5.3 mM for L-tyrosine (mutant N54S, pH 7.5, 37°C) [Sobrado 2003]; 8.8 mM for L-glutamate (mutant N54S, pH 7.5, 37°C) [Sobrado 2003]
kcat in Rattus norvegicus: 5.9 s-1 for p-hydroxyphenylpyruvate (mutant N54S, pH 7.5, 37°C) [Sobrado 2003]; 6.6 s-1 for L-glutamate (mutant N54S, pH 7.5, 37°C) [Sobrado 2003]; 116 s-1 for 2-oxoglutarate (mutant N54S, pH 7.5, 37°C) [Sobrado 2003]; 132 s-1 for L-tyrosine (mutant N54S, pH 7.5, 37°C) [Sobrado 2003]; 155 s-1 for p-hydroxyphenylpyruvate (mutant R315K, pH 7.5, 37°C) [Sobrado 2003]; 165 s-1 for p-hydroxyphenylpyruvate (wild-type, pH 7.5, 37°C) [Sobrado 2003]; 199 s-1 for L-glutamate (mutant R315K, pH 7.5, 37°C) [Sobrado 2003]; 210 s-1 for L-glutamate (wild-type, pH 7.5, 37°C) [Sobrado 2003]; 490 s-1 for 2-oxoglutarate (mutant R315K, pH 7.5, 37°C) [Sobrado 2003]; 510 s-1 for L-tyrosine (mutant R315K, pH 7.5, 37°C) [Sobrado 2003]; 566 s-1 for 2-oxoglutarate (wild-type, pH 7.5, 37°C) [Sobrado 2003]; 576 s-1 for L-tyrosine (wild-type, pH 7.5, 37°C) [Sobrado 2003]
Specific activity in Rattus norvegicus: 0.155 µmol/min/mg [Miller 1971]; 616 µmol/min/mg [Hargrove 1980]; 290.4 µmol/min/mg [Lee 1979]; 655 µmol/min/mg [Donner 1978]; effect of glucagon, cyclic nucletides, insulin and hydrocortisone on activity [Iwasaki 1973]; activities of different isoenzymes from liver, kidney and heart [Iwasaki 1973]; 1200 µmol/min/mg (from rats stimulated with corticosterone and dexamethasone) [Belarbi 1977]; 400 µmol/min/mg [Miller 1972]; effect of induction with hydrocortisone on activity [Jacoby 1964]; 416 µmol/min/mg (enzyme expressed in Escherichia coli) [Dietrich 1991]; effect of estradiol and ovariectomy on activity [Presch 1997]; effect of induction with dexamethasone on activity [Nimi 1998]; effect of induction with cAMP on activity [Pickering 1998]; effect of acute and chronic ethanol administration on synthesis and activity of TAT [Donohue 1998]
Function in Rattus norvegicus: metabolism (the enzyme inhibits tyrosine hydroxylase in neuronal cells) [Nandi 2016]
Expression in Rattus norvegicus: up-regulated (in a combined culture of hepatocytes and non-parenchymal liver cells, reproducing intercellular interactions in vitro, cortisol and non-parenchymal cells exhibit an additive effect on TAT activity) [Panin 2008]; when rats are maintained on a vitamin B12-deficient diet, the activity of tyrosine aminotransferase in the liver is significantly reduced compared with those in the B12-sufficient control rats (down-regulated) [Ebara 2008]; down-regulated (miR-133a mimic treatment improves the contractility of the diabetic rat's heart concomitant with downregulation of the enzyme) [Nandi 2016]
Localisation in Rattus norvegicus: mitochondrion [Miller 1971]; cytoplasm [Belarbi 1977, Roewekamp 1977, Johnson 1973, Ohisalo 1976]; cytosol [Hazra 2007]
Source tissue in Rattus norvegicus: liver [Gohda 1980, Miller 1971, Hargrove 1980, Lee 1979, Hargrove 1981, Donner 1978, Iwasaki 1973, Belarbi 1977, Roewekamp 1977, Johnson 1973, Miller 1972, Jacoby 1964, Dietrich 1991, Ohisalo 1976, Dundjerski 2006, Hazra 2007, Panin 2008, Ebara 2008]; heart [Iwasaki 1973, Nandi 2016]; kidney [Iwasaki 1973]; liver (cultured hepatocytes) [Nimi 1998, Pickering 1998]; H-II-E-C3 cell (Reuber hepatoma cell line) [Johansson 2005]; blood [Hazra 2007]; hepatocyte [Panin 2008]; neuron [Nandi 2016]
Post-translational modification in Rattus norvegicus: proteolytic modification (liver isoform I is converted into functional lower molecular weight isoenzymes by a lysosomal convertase) [Gohda 1980]; no measurable amount of fucose, mannose, galactose, N-acetylglucose, N-acetylgalactose nor sialic acid [Belarbi 1977]
Variants in Rattus norvegicus: N54S (reduced enzymic activity) [Sobrado 2003]; R315K (retains enzymic activity) [Sobrado 2003]; R417Q (no enzymic activity) [Sobrado 2003]; R57A (no enzymic activity) [Sobrado 2003]; R57Q (no enzymic activity) [Sobrado 2003]
Subunits in Rattus norvegicus: dimer (2 * 50000, SDS-PAGE) [Lee 1979, Dietrich 1991]; dimer (2 * 53000, SDS-PAGE) [Hargrove 1981]; oligomer (? * 50000, SDS-PAGE) [Donner 1978]; oligomer (x * 52000, SDS-PAGE) [Belarbi 1977]; dimer (2 * 44000, isoenzymes TAT-I and TAT-II, SDS-PAGE) [Roewekamp 1977]; x * 50000, SDS-PAGE [Nandi 2016]
Molecular weight in Rattus norvegicus: 90000 Da (amino acid composition and gel filtration) [Miller 1971]; 114000 Da (sedimentation analysis) [Miller 1971]; 50000 Da (2 * 50000, SDS-PAGE) [Lee 1979, Dietrich 1991]; 100000 Da (gel filtration) [Lee 1979]; 105000 Da (glycerol gradient centrifugation) [Lee 1979]; 53000 Da (2 * 53000, SDS-PAGE) [Hargrove 1981]; 110500 Da (sucrose density gradient sedimentation) [Hargrove 1981]; 50000 Da (? * 50000, SDS-PAGE) [Donner 1978]; 107000 Da (gel filtration, different isoenzymes) [Iwasaki 1973]; 52000 Da (x * 52000, SDS-PAGE) [Belarbi 1977]; 104500 Da (ultracentrifugation) [Belarbi 1977]; 44000 Da (2 * 44000, isoenzymes TAT-I and TAT-II, SDS-PAGE) [Roewekamp 1977]; 90000 Da (isoenzymes: TAT-I, TAT-II, TAT-III, gel filtration) [Roewekamp 1977]; 110000 Da (recombinant expressed in Escherichia coli, ultracentrifugation) [Dietrich 1991]; 150000 Da (recombinant expressed in Escherichia coli, native gradient PAGE) [Dietrich 1991]; 160000 Da (recombinant expressed in Escherichia coli, gel filtration) [Dietrich 1991]
pH optimum in Rattus norvegicus: 7.7 (recombinant enzyme expressed in Escherichia coli) [Dietrich 1991]
Temperature optimum in Rattus norvegicus: 37 °C (assay at) [Miller 1971, Donner 1978, Belarbi 1977, Miller 1972]
Thermal stability in Rattus norvegicus: pyridoxal 5'-phosphate protects against thermal inactivation [Dietrich 1991]; the apoenzyme is thermally unstable: t1/2 of 2 min at 55°C [Dietrich 1991]
Stability in Rattus norvegicus: pyridoxal 5'-phosphate protects against thermal inactivation [Dietrich 1991]
Storage in Rattus norvegicus: -20°C, 50 mM sodium phosphate, pH 6.5, 2 mM EDTA, 1 mM 2-mercaptoethanol, 2.5 mM 2-oxoglutarate [Donner 1978]; -20°C, 50% v/v glycerol, 25 mM phosphate buffer, pH 7.6, 0.1 mM pyridoxal 5'-phosphate, 0.5 mM 2-oxoglutarate, 1 mM DTT, stable for several months [Belarbi 1977]
Crystal structure in Rattus norvegicus: spontaneous crystallization when enzyme concentration is about 10 mg protein per ml [Miller 1971]
Cloning in Rattus norvegicus: expression of rat liver enzyme in Saccharomyces cerevisiae and Escherichia coli [Dietrich 1991]
Purification in Rattus norvegicus: partial, using Sephadex chromatography and isoelectrofocusing [Miller 1971]; high yield procedure using a thermal inactivation of the lysosomal converting factor that generates two additional, lower molecular weight forms [Hargrove 1980]; native and one of the modified forms [Hargrove 1981]; 3 enzyme forms isolated using pyridoxamine-affinity column chromatography [Donner 1978]; separation of 4 enzyme forms: I, II, III, IV, using hydroxyapatite chromatography [Iwasaki 1973]; isoenzymes TAT-I and TAT-II [Roewekamp 1977]; partial, using pyridoxamine-affinity column cheomatography [Miller 1972]; partial purification of enzyme expressed in Saccharomyces cerevisiae and Escherichia coli using affinity chromatography [Dietrich 1991]; 4 enzyme forms separated by isoelectric focusing and hydroxyapatite chromatography, one of them is probably identical to mitochondrial L-aspartate aminotransferase EC 2.6.1.1 [Ohisalo 1976]
Names used in Rattus norvegicus: the mitochondrial enzyme may be identical with EC 2.6.1.1 and with EC 2.6.1.57 [Miller 1971]; TAT [Dundjerski 2006, Hazra 2007, Panin 2008, Ebara 2008, Nandi 2016]; tyrosine aminotransferase [Dundjerski 2006, Hazra 2007, Panin 2008, Ebara 2008, Nandi 2016]

Protein in Arabidopsis thaliana: studied in [Hollaender-Czytko 2005, Grossmann 2012, Riewe 2012]; TAT (Q9LVY1) [Prabhu 2010]; At4g28420 (Q67Y55), At5g53970 (Q9FN30) [Wang 2016]
Substrates and products in Arabidopsis thaliana: L-tyrosine + 2-oxoglutarate -> 4-hydroxyphenylpyruvate + L-glutamate [Hollaender-Czytko 2005, Grossmann 2012]; 3-(4-hydroxyphenyl)-2-oxopropanoate + L-glutamate <=> L-tyrosine + 2-oxoglutarate [Prabhu 2010]; L-phenylalanine + 2-oxoglutarate <=> 2-oxo-3-phenylpropanoate + L-glutamate [Prabhu 2010]; L-tyrosine + 2-oxoglutarate <=> 3-(4-hydroxyphenyl)-2-oxopropanoate + L-glutamate (best substrate) [Prabhu 2010]; L-tyrosine + 2-oxopentanoate -> 3-(4-hydroxyphenyl)-2-oxopropanoate + (2S)-2-aminopentanoate (relative activity compared to 2-oxoglutarate: 3%) [Prabhu 2010]; L-tyrosine + oxaloacetate -> ? (relative activity compared to 2-oxoglutarate: 75%) [Prabhu 2010]; L-tyrosine + prephenate -> ? (relative activity compared to 2-oxoglutarate: 23%) [Prabhu 2010]; L-tyrosine + pyruvate -> ? (relative activity compared to 2-oxoglutarate: 40%) [Prabhu 2010]; 4-hydroxyphenylpyruvate + L-glutamate <=> L-tyrosine + 2-oxoglutarate [Wang 2016]; 4-hydroxyphenylpyruvate + L-glutamate <=> L-tyrosine + 2-oxoglutarate (favoured direction of reaction for isoform TAT2) [Wang 2016]; 4-methylthio-2-oxobutanoate + L-glutamate <=> ? [Wang 2016]; L-alanine + 2-oxoglutarate <=> pyruvate + L-glutamate [Wang 2016]; L-arginine + 2-oxoglutarate <=> ? [Wang 2016]; L-asparagine + 2-oxoglutarate <=> 2-oxosuccinamate + L-glutamate [Wang 2016]; L-cysteine + 2-oxoglutarate <=> 3-mercapto-2-oxopropanoate + L-glutamate [Wang 2016]; L-glutamine + 2-oxoglutarate <=> 5-amino-2,5-dioxopentanoic acid + L-glutamate [Wang 2016]; L-histidine + 2-oxoglutarate <=> 3-(1H-imidazol-4-yl)-2-oxopropanoic acid + L-glutamate [Wang 2016]; L-leucine + 2-oxoglutarate <=> 4-methyl-2-oxopentanoic acid + L-glutamate [Wang 2016]; L-methionine + 2-oxoglutarate <=> 4-methylsulfanyl-2-oxobutanoate + L-glutamate [Wang 2016]; L-phenylalanine + 2-oxoglutarate <=> phenylpyruvate + L-glutamate [Wang 2016]; L-serine + 2-oxoglutarate <=> 3-hydroxy-2-oxopropanoic acid + L-glutamate [Wang 2016]; L-tryptophan + 2-oxoglutarate <=> 3-(1H-indol-3-yl)-2-oxopropanoate + L-glutamate [Wang 2016]; L-tyrosine + 2-oxoglutarate <=> 4-hydroxyphenylpyruvate + L-glutamate [Wang 2016]; L-tyrosine + 2-oxoglutarate <=> 4-hydroxyphenylpyruvate + L-glutamate (best substrate and favoured direction of reaction for isoform TAT1) [Wang 2016]; L-tyrosine + 4-methylthio-2-oxobutanoate <=> ? [Wang 2016]; L-tyrosine + oxaloacetate <=> 4-hydroxyphenylpyruvate + L-aspartate [Wang 2016]; L-tyrosine + phenylpyruvate <=> 3-(4-hydroxyphenyl)-2-oxopropanoate + L-phenylalanine [Wang 2016]
Substrates and products in Arabidopsis thaliana: isoform TAT1 shows no activity with oxaloacetate, L-Ala, L-Ser, L-Cys, L-Asp, L-Asn, L-Gln, and L-Arg [Wang 2016]; oxaloacetate + L-glutamate <=> L-aspartate + 2-oxoglutarate [Wang 2016]; phenylpyruvate + L-glutamate <=> 2-oxoglutarate + L-phenylalanine [Wang 2016]
Cofactors in Arabidopsis thaliana: pyridoxal 5'-phosphate (dependent) [Hollaender-Czytko 2005]; pyridoxal 5'-phosphate [Grossmann 2012]
Inhibitors (-) in Arabidopsis thaliana: 2-chloro-3-(5-{[(2,6-difluorobenzyl)oxy]methyl}-5-methyl-4,5-dihydro-1,2-oxazol-3-yl)-6-(propan-2-yl)pyridine (1 mM: 79% inhibition of enzyme activity, 0.5 mM: 67% inhibition of enzyme activity, 0.25 mM: 44% inhibition of enzyme activity) [Grossmann 2012]; 3-(5-{[(2,6-difluorobenzyl)oxy]methyl}-5-methyl-4,5-dihydro-1,2-oxazol-3-yl)pyridine-2-carbonitrile (1 mM: 82% inhibition of enzyme activity, 0.5 mM: 46% inhibition of enzyme activity, 0.25 mM: 8% inhibition of enzyme activity) [Grossmann 2012]; cinmethylin (0.5 mM: 96% inhibition of enzyme activity, 0.25 mM: 20% inhibition of enzyme activity) [Grossmann 2012]; methiozolin (0.5 mM: 91% inhibition of enzyme activity, 0.25 mM: 57% inhibition of enzyme activity) [Grossmann 2012]
KM in Arabidopsis thaliana: 0.13 mM for 2-oxo-3-phenylpropanoate (pH 8.2, 30°C) [Prabhu 2010]; 0.19 mM for 2-oxoglutarate (pH 8.2, 30°C) [Prabhu 2010]; 0.19 mM for L-tyrosine (pH 8.2, 30°C) [Prabhu 2010]; 0.22 mM for 3-(4-hydroxyphenyl)-2-oxopropanoate (pH 8.2, 30°C) [Prabhu 2010]; 0.84 mM for L-phenylalanine (pH 8.2, 30°C) [Prabhu 2010]; 1.4 mM for L-glutamate (pH 8.2, 30°C) [Prabhu 2010]; 0.204 mM for L-tyrosine (isoform TAT1, with 2-oxoglutarate as cosubstrate, at pH 8.5 and 30°C) [Wang 2016]; 0.41 mM for 4-hydroxyphenylpyruvate (isoform TAT2, with L-glutamate as cosubstrate, at pH 8.5 and 30°C) [Wang 2016]; 0.455 mM for phenylpyruvate (isoform TAT1, with L-glutamate as cosubstrate, at pH 8.5 and 30°C) [Wang 2016]; 0.74 mM for 4-methylthio-2-oxobutanoate (isoform TAT2, with L-tyrosine as cosubstrate, at pH 8.5 and 30°C) [Wang 2016]; 0.807 mM for 4-methylthio-2-oxobutanoate (isoform TAT2, with L-glutamate as cosubstrate, at pH 8.5 and 30°C) [Wang 2016]; 1.28 mM for phenylpyruvate (isoform TAT2, with L-glutamate as cosubstrate, at pH 8.5 and 30°C) [Wang 2016]; 1.3 mM for 4-methylthio-2-oxobutanoate (isoform TAT1, with L-glutamate as cosubstrate, at pH 8.5 and 30°C) [Wang 2016]; 1.7 mM for L-methionine (isoform TAT2, with 2-oxoglutarate as cosubstrate, at pH 8.5 and 30°C) [Wang 2016]; 2.9 mM for L-tyrosine (isoform TAT2, with 2-oxoglutarate as cosubstrate, at pH 8.5 and 30°C) [Wang 2016]; 3.06 mM for phenylpyruvate (isoform TAT1, with L-tyrosine as cosubstrate, at pH 8.5 and 30°C) [Wang 2016]; 3.33 mM for 2-oxoglutarate (isoform TAT1, with L-tyrosine as cosubstrate, at pH 8.5 and 30°C) [Wang 2016]; 3.43 mM for phenylpyruvate (isoform TAT2, with L-tyrosine as cosubstrate, at pH 8.5 and 30°C) [Wang 2016]; 3.46 mM for 4-methylthio-2-oxobutanoate (isoform TAT1, with L-tyrosine as cosubstrate, at pH 8.5 and 30°C) [Wang 2016]; 6.7 mM for L-phenylalanine (isoform TAT2, with 2-oxoglutarate as cosubstrate, at pH 8.5 and 30°C) [Wang 2016]; 6.94 mM for L-phenylalanine (isoform TAT1, with 2-oxoglutarate as cosubstrate, at pH 8.5 and 30°C) [Wang 2016]; 7.62 mM for 2-oxoglutarate (isoform TAT2, with L-tyrosine as cosubstrate, at pH 8.5 and 30°C) [Wang 2016]; 10.1 mM for 4-hydroxyphenylpyruvate (isoform TAT1, with L-glutamate as cosubstrate, at pH 8.5 and 30°C) [Wang 2016]; 24.2 mM for L-methionine (isoform TAT1, with 2-oxoglutarate as cosubstrate, at pH 8.5 and 30°C) [Wang 2016]; 42.9 mM for oxaloacetate (isoform TAT2, with L-tyrosine as cosubstrate, at pH 8.5 and 30°C) [Wang 2016]
kcat in Arabidopsis thaliana: 0.13 s-1 for phenylpyruvate (isoform TAT2, with L-tyrosine as cosubstrate, at pH 8.5 and 30°C) [Wang 2016]; 0.37 s-1 for 4-methylthio-2-oxobutanoate (isoform TAT2, with L-tyrosine as cosubstrate, at pH 8.5 and 30°C) [Wang 2016]; 0.43 s-1 for 4-hydroxyphenylpyruvate (isoform TAT2, with L-glutamate as cosubstrate, at pH 8.5 and 30°C) [Wang 2016]; 0.47 s-1 for phenylpyruvate (isoform TAT2, with L-glutamate as cosubstrate, at pH 8.5 and 30°C) [Wang 2016]; 0.51 s-1 for L-phenylalanine (isoform TAT2, with 2-oxoglutarate as cosubstrate, at pH 8.5 and 30°C) [Wang 2016]; 0.53 s-1 for L-methionine (isoform TAT2, with 2-oxoglutarate as cosubstrate, at pH 8.5 and 30°C) [Wang 2016]; 0.53 s-1 for 2-oxoglutarate (isoform TAT2, with L-tyrosine as cosubstrate, at pH 8.5 and 30°C) [Wang 2016]; 0.56 s-1 for oxaloacetate (isoform TAT2, with L-tyrosine as cosubstrate, at pH 8.5 and 30°C) [Wang 2016]; 0.7 s-1 for 4-methylthio-2-oxobutanoate (isoform TAT2, with L-glutamate as cosubstrate, at pH 8.5 and 30°C) [Wang 2016]; 0.75 s-1 for L-tyrosine (isoform TAT2, with 2-oxoglutarate as cosubstrate, at pH 8.5 and 30°C) [Wang 2016]; 18.5 s-1 for 4-methylthio-2-oxobutanoate (isoform TAT1, with L-tyrosine as cosubstrate, at pH 8.5 and 30°C) [Wang 2016]; 20.1 s-1 for 4-methylthio-2-oxobutanoate (isoform TAT1, with L-glutamate as cosubstrate, at pH 8.5 and 30°C) [Wang 2016]; 23.9 s-1 for 4-hydroxyphenylpyruvate (isoform TAT1, with L-glutamate as cosubstrate, at pH 8.5 and 30°C) [Wang 2016]; 24.5 s-1 for phenylpyruvate (isoform TAT1, with L-glutamate as cosubstrate, at pH 8.5 and 30°C) [Wang 2016]; 26.6 s-1 for L-methionine (isoform TAT1, with 2-oxoglutarate as cosubstrate, at pH 8.5 and 30°C) [Wang 2016]; 30.2 s-1 for phenylpyruvate (isoform TAT1, with L-tyrosine as cosubstrate, at pH 8.5 and 30°C) [Wang 2016]; 31.6 s-1 for L-phenylalanine (isoform TAT1, with 2-oxoglutarate as cosubstrate, at pH 8.5 and 30°C) [Wang 2016]; 48 s-1 for 2-oxoglutarate (isoform TAT1, with L-tyrosine as cosubstrate, at pH 8.5 and 30°C) [Wang 2016]; 57.3 s-1 for L-tyrosine (isoform TAT1, with 2-oxoglutarate as cosubstrate, at pH 8.5 and 30°C) [Wang 2016]
kcat/KM in Arabidopsis thaliana: 0.02 mM-1 s-1 for oxaloacetate (isoform TAT2, with L-tyrosine as cosubstrate, at pH 8.5 and 30°C) [Wang 2016]; 0.04 mM-1 s-1 for phenylpyruvate (isoform TAT2, with L-tyrosine as cosubstrate, at pH 8.5 and 30°C) [Wang 2016]; 0.07 mM-1 s-1 for 2-oxoglutarate (isoform TAT2, with L-tyrosine as cosubstrate, at pH 8.5 and 30°C) [Wang 2016]; 0.08 mM-1 s-1 for L-phenylalanine (isoform TAT2, with 2-oxoglutarate as cosubstrate, at pH 8.5 and 30°C) [Wang 2016]; 0.23 mM-1 s-1 for L-tyrosine (isoform TAT2, with 2-oxoglutarate as cosubstrate, at pH 8.5 and 30°C) [Wang 2016]; 0.32 mM-1 s-1 for L-methionine (isoform TAT2, with 2-oxoglutarate as cosubstrate, at pH 8.5 and 30°C) [Wang 2016]; 0.49 mM-1 s-1 for phenylpyruvate (isoform TAT2, with L-glutamate as cosubstrate, at pH 8.5 and 30°C) [Wang 2016]; 0.51 mM-1 s-1 for 4-methylthio-2-oxobutanoate (isoform TAT2, with L-tyrosine as cosubstrate, at pH 8.5 and 30°C) [Wang 2016]; 1.1 mM-1 s-1 for L-methionine (isoform TAT1, with 2-oxoglutarate as cosubstrate, at pH 8.5 and 30°C) [Wang 2016]; 1.15 mM-1 s-1 for 4-methylthio-2-oxobutanoate (isoform TAT2, with L-glutamate as cosubstrate, at pH 8.5 and 30°C) [Wang 2016]; 1.38 mM-1 s-1 for 4-hydroxyphenylpyruvate (isoform TAT2, with L-glutamate as cosubstrate, at pH 8.5 and 30°C) [Wang 2016]; 2.5 mM-1 s-1 for 4-hydroxyphenylpyruvate (isoform TAT1, with L-glutamate as cosubstrate, at pH 8.5 and 30°C) [Wang 2016]; 4.5 mM-1 s-1 for L-phenylalanine (isoform TAT1, with 2-oxoglutarate as cosubstrate, at pH 8.5 and 30°C) [Wang 2016]; 5.5 mM-1 s-1 for 4-methylthio-2-oxobutanoate (isoform TAT1, with L-tyrosine as cosubstrate, at pH 8.5 and 30°C) [Wang 2016]; 9.9 mM-1 s-1 for phenylpyruvate (isoform TAT1, with L-tyrosine as cosubstrate, at pH 8.5 and 30°C) [Wang 2016]; 15.1 mM-1 s-1 for 2-oxoglutarate (isoform TAT1, with L-tyrosine as cosubstrate, at pH 8.5 and 30°C) [Wang 2016]; 15.5 mM-1 s-1 for 4-methylthio-2-oxobutanoate (isoform TAT1, with L-glutamate as cosubstrate, at pH 8.5 and 30°C) [Wang 2016]; 54.2 mM-1 s-1 for phenylpyruvate (isoform TAT1, with L-glutamate as cosubstrate, at pH 8.5 and 30°C) [Wang 2016]; 281.9 mM-1 s-1 for L-tyrosine (isoform TAT1, with 2-oxoglutarate as cosubstrate, at pH 8.5 and 30°C) [Wang 2016]
Function in Arabidopsis thaliana: metabolism (in vivo analysis by functional complementation shows that the gene is able to complement an Escherichia coli with a background of aminotransferase mutations that confers auxotrophy for L-tyrosine and L-phenylalanine) [Prabhu 2010]; malfunction (knock out mutants for the At5g53970 show substantial reduction in TAT activity and a strong increase in tyrosine content. In addition, mutant lines display significantly reduced levels of tocopherols, suggesting a major role of At5g53970 in tocopherol biosynthesis) [Riewe 2012]
Localisation in Arabidopsis thaliana: cytosol [Wang 2016]; plastid [Wang 2016]
Source tissue in Arabidopsis thaliana: leaf [Hollaender-Czytko 2005, Wang 2016]
pH optimum in Arabidopsis thaliana: 8.2 (assay at) [Prabhu 2010]; 7.4 (assay at) [Grossmann 2012]; 8.5-9 [Wang 2016]
Temperature optimum in Arabidopsis thaliana: 30 °C (assay at) [Prabhu 2010]

References:
[Gohda 1980] Gohda, E.; Pitot, H.C. Purification and characterization of a factor catalyzing the conversion of the multiple forms of tyrosine aminotransferase from rat liver (1980), J. Biol. Chem., 255, 7371-7379.
[Miller 1971] Miller, J.E.; Litwack, G. Purification, properties, and identity of liver mitochondrial tyrosine aminotransferase (1971), J. Biol. Chem., 246, 3234-3240.
[Hargrove 1980] Hargrove, J.L.; Granner, D.K. Purification of the native form of tyrosine aminotransferase from rat liver (1980), Anal. Biochem., 104, 231-235.
[Lee 1979] Lee, K.L.; Roberson, L.E.; Kenney, F.T. Properties of tyrosine aminotransferase from rat liver (1979), Anal. Biochem., 95, 188-193.
[Hargrove 1981] Hargrove, J.L.; Granner, D.K. Physical properties, limited proteolysis, and acetylation of tyrosine aminotransferase from rat liver (1981), J. Biol. Chem., 256, 8012-8017.
[Donner 1978] Donner, P.; Wagner, H.; Kröger, H. Tyrosine aminotransferase from rat liver, a purification in three steps (1978), Biochem. Biophys. Res. Commun., 80, 766-772.
[Iwasaki 1973] Iwasaki, Y.; Lamar, C.; Danenberg, K.; Pitot, H.C. Studies on the induction and repression of enzymes in rat liver. Characterization and metabolic regulation of multiple forms of tyrosine aminotransferase (1973), Eur. J. Biochem., 34, 347-357.
[Belarbi 1977] Belarbi, A.; Bollack, C.; Befort, N.; Beck, J.P.; Beck, G. Purification and characterization of rat liver tyrosine aminotransferase (1977), FEBS Lett., 75, 221-225.
[Roewekamp 1977] Roewekamp, W.; Sekeris, C.E. Purification and subunit structure of tyrosine aminotransferase from rat liver cytosol (1977), FEBS Lett., 73, 225-228.
[Johnson 1973] Johnson, R.W.; Roberson, L.E.; Kenney, F.T. Regulation of tyrosine aminotransferase in rat liver. X. Characterization and interconversion of the multiple enzyme forms (1973), J. Biol. Chem., 248, 4521-4527.
[Miller 1972] Miller, J.V.; Cuatrecasas, P.; Thompson, E.B. Purification of tyrosine aminotransferase by affinity chromatography (1972), Biochim. Biophys. Acta, 276, 407-415.
[Jacoby 1964] Jacoby, G.A.; La Du, B.N. Studies on the specificity of tyrosine-alpha-ketoglutarate transaminase (1964), J. Biol. Chem., 239, 419-424.
[Dietrich 1991] Dietrich, J.B.; Lorber, B.; Kern, D. Expression of mammalian tyrosine aminotransferase in Saccharomyces cerevisiae and Escherichia coli. Purification to homogeneity and characterization of the enzyme overproduced in the bacteria (1991), Eur. J. Biochem., 201, 399-407.
[Ohisalo 1976] Ohisalo, J.J.; Pispa, J.P. Heterogeneity of hepatic tyrosine aminotransferase. Separation of the multiple forms from rat and frog liver by isoelectro focussing and hydroxyapatite column chromatography and their partial characterization (1976), Acta Chem. Scand. B, 30, 491-500.
[Presch 1997] Presch, I.; Birnbacher, R.; Herkner, K.; Lubec, G. The effect of estradiol and ovariectomy on tyrosine hydroxylase, tyrosine aminotransferase and phenylalanine hydroxylase (1997), Life Sci., 60, 479-484.
[Nimi 1998] Nimi, S.; Yamaguchi, T.; Hayakawa, T. Effect of dexamethasone pretreatment on the dexamethasone-dependent induction of tyrosine aminotransferase activity in primary cultured rat hepatocytes (1998), Biol. Pharm. Bull., 21, 1009-1012.
[Pickering 1998] Pickering, C.S.; Watkins, R.H.; Dickson, A.J. Rat primary hepatocytes and H4 hepatoma cells display differential sensitivity to cyclic AMP at the level of expression of tyrosine aminotransferase (1998), Biochem. Biophys. Res. Commun., 252, 764-769.
[Donohue 1998] Donohue, T.M., Jr.; Drey, M.L.; Zetterman, R.K. Contrasting effects of acute and chronic ethanol administration on rat liver tyrosine aminotransferase (1998), Alcohol, 15, 141-146.
[Johansson 2005] Johansson, M.; Johansson, N.; Lund, B.O. Xenobiotics and the glucocorticoid receptor: additive antagonistic effects on tyrosine aminotransferase activity in rat hepatoma cells (2005), Basic Clin. Pharmacol. Toxicol., 96, 309-315.
[Sobrado 2003] Sobrado, V.R.; Montemartini-Kalisz, M.; Kalisz, H.M.; De La Fuente, M.C.; Hecht, H.J.; Nowicki, C. Involvement of conserved asparagine and arginine residues from the N-terminal region in the catalytic mechanism of rat liver and Trypanosoma cruzi tyrosine aminotransferases (2003), Protein Sci., 12, 1039-1050.
[Dundjerski 2006] Dundjerski, J.; Brkljacic, J.; Elakovic, I.; Manitasevic, S.; Matic, G. Mercury influences rat liver tyrosine aminotransferase activity and induction by dexamethasone (2006), J. Appl. Toxicol., 26, 187-190.
[Hazra 2007] Hazra, A.; Pyszczynski, N.; Dubois, D.C.; Almon, R.R.; Jusko, W.J. Modeling receptor/gene-mediated effects of corticosteroids on hepatic tyrosine aminotransferase dynamics in rats: dual regulation by endogenous and exogenous corticosteroids (2007), J. Pharmacokinet. Pharmacodyn., 34, 643-667.
[Hollaender-Czytko 2005] Hollaender-Czytko, H.; Grabowski, J.; Sandorf, I.; Weckermann, K.; Weiler, E.W. Tocopherol content and activities of tyrosine aminotransferase and cystine lyase in Arabidopsis under stress conditions (2005), J. Plant Physiol., 162, 767-770.
[Panin 2008] Panin, L.E.; Usynin, I.F. Role of glucocorticoids and resident liver macrophages in induction of tyrosine aminotransferase (2008), Biochemistry, 73, 305-309.
[Ebara 2008] Ebara, S.; Nakao, M.; Tomoda, M.; Yamaji, R.; Watanabe, F.; Inui, H.; Nakano, Y. Vitamin B12 deficiency results in the abnormal regulation of serine dehydratase and tyrosine aminotransferase activities correlated with impairment of the adenylyl cyclase system in rat liver (2008), Br. J. Nutr., 99, 503-510.
[Prabhu 2010] Prabhu, P.R.; Hudson, A.O. Identification and partial characterization of an L-tyrosine aminotransferase (TAT) from Arabidopsis thaliana (2010), Biochem. Res. Int., 2010, 549572.
[Grossmann 2012] Grossmann, K.; Hutzler, J.; Tresch, S.; Christiansen, N.; Looser, R.; Ehrhardt, T. On the mode of action of the herbicides cinmethylin and 5-benzyloxymethyl-1, 2-isoxazolines: putative inhibitors of plant tyrosine aminotransferase (2012), Pest Manag. Sci., 68, 482-492.
[Riewe 2012] Riewe, D.; Koohi, M.; Lisec, J.; Pfeiffer, M.; Lippmann, R.; Schmeichel, J.; Willmitzer, L.; Altmann, T. A tyrosine aminotransferase involved in tocopherol synthesis in Arabidopsis (2012), Plant J., 71, 850-859.
[Nandi 2016] Nandi, S.S.; Zheng, H.; Sharma, N.M.; Shahshahan, H.R.; Patel, K.P.; Mishra, P.K. Lack of miR-133a decreases contractility of diabetic hearts a role for novel cross talk between tyrosine aminotransferase and tyrosine hydroxylase (2016), Diabetes, 65, 3075-3090 .
[Wang 2016] Wang, M.; Toda, K.; Maeda, H.A. Biochemical properties and subcellular localization of tyrosine aminotransferases in Arabidopsis thaliana (2016), Phytochemistry, 132, 16-25 .